Ung (MGI:MGI:109352)
Organism: Mus musculus
Type: Gene Ontology causal activity model

Annotated activities:
- Ung acts causally upstream of or within somatic hypermutation of immunoglobulin genes [PMID 17015724]
- Ung acts causally upstream of or within isotype switching [PMID 17015724]
- Ung acts causally upstream of or within somatic hypermutation of immunoglobulin genes (occurs in B cell) [PMID 15494304]
- Ung acts causally upstream of or within DNA repair [PMID 10871356]
- Ung acts causally upstream of or within somatic recombination of immunoglobulin gene segments (occurs in B cell) [PMID 15494304]
- Ung has uracil DNA N-glycosylase activity [PMID 10871356]
- Ung has uracil DNA N-glycosylase activity; occurs in B cell [PMID 15494304]
Other statements:
- Ung (located in mitochondrion (part of brain)) [PMID 14651853]
- Ung (located in mitochondrion (part of liver)) [PMID 14651853]
- Ung (located in mitochondrion (part of metanephros)) [PMID 14651853]
- Ung (located in mitochondrion) [PMID 10871356]
- Ung (located in nucleus) [PMID 10871356]